Sexual Dimorphism of Corticosteroid Signaling during Kidney Development
Sexual Dimorphism of Corticosteroid Signaling during Kidney Development. Margaux Laulhé, et al. Int J Mol Sci. 2021 May;22(10):5275. PMC8155845, F2

Mineralocorticoid and glucocorticoid signaling in renal principal cell during the perinatal period. MR signaling pathway is ineffective during renal development due to the down-regulation of MR expression. Given that renal 11βHSD2 is not expressed during this specific perinatal period, the GR signaling pathway is therefore functional. In the nucleus, the GR can bind specific sequences called Glucocorticoid Response Elements (GREs). Binding to the GRE activates the recruitment of chromatin-remodeling complexes and coregulators. Negative GRE (nGRE) were also reported, which are responsible for trans-repression of the target genes through the binding of GR monomers. Binding to nGRE prevents the dimerization and allows for the recruitment of corepressors, thus preventing the transcription of target genes. GR can also mediate trans-repression of target genes by tethering via interactions with other transcription factors as NFκB or AP-1 without direct binding to DNA. GR: Glucocorticoid Receptor; GRE: Glucocorticoid Response Element; GILZ: Glucocorticoid-induced leucine zipper; SGK1: Serum and Glucocorticoid-Regulated kinase 1; PER 1: clock gene period 1; TM: Transcriptional Machinery.

Possible Homo sapiens genes, matched automatically to the figure's text: TSC22D3, NFKB1, RELA, RELB, REL, NFKB2, FOS, FOSB, JUN, JUNB, JUND, FOSL1, FOSL2
